A compound

[Properties]
Formula: C7H9N4O5PR2

[Reactions]
2,3-Bisphospho-D-glycerate + Protein histidine <=> 3-Phospho-D-glycerate + this compound (R01516, EC 5.4.2.11)
ATP + Protein histidine <=> ADP + this compound (R02626, EC 2.7.13.2)
this compound + H2O <=> Protein histidine + Orthophosphate (R11259, EC 3.9.1.3)

This compound is Protein N(tau)-phospho-L-histidine.
KEGG compound C04262
Also called: Protein N-tele-phospho-L-histidine; Protein N-tele-phosphohistidine

[Comment]
Generic compound in reaction hierarchy

[Cross-references]
PubChem: 6927
